Type: protein
Organism: Homo sapiens

Curated causal relations that act on it:
- AD/b2 integrin (complex: ITGB2, ITGAD) up-regulates the activity of [this protein] by binding.
  Evidence (PMID 10438935; Homo sapiens, leukocyte): These results indicate that VCAM-1 can bind to an I domain and that the binding of alpha D beta 2 to VCAM-1 may contribute to the trafficking of a subpopulation of leukocytes that express alpha D beta 2.
- hsa-mir-126-5p (microRNA) represses the expression of [this protein] by post transcriptional regulation.
  Evidence (PMID 25015105; Homo sapiens, LAMA-84 cell): In this study, we show that miR-126 transferred to endothelial cells via LAMA84 exosomes directly targets the 3' UTR of CXCL12 and [this protein] mRNA, significantly down-regulating the expression and function of both proteins.

Regulated entity: VCAM1
Identifier: P19320
Protein name: Vascular cell adhesion protein 1